# STIP-USP7-Mdm2 complex

Organism: Homo sapiens
Source: CORUM
Cell line: O2-OS cells
Purification: coimmunoprecipitation
Reference: PMID 26460617

Subunits (3):
- MDM2 (MDM2 proto-oncogene): E3 ubiquitin-protein ligase Mdm2
- TFIP11 (tuftelin interacting protein 11): Tuftelin-interacting protein 11
- USP7 (ubiquitin specific peptidase 7): Ubiquitin carboxyl-terminal hydrolase 7

Synonyms: TFIP11-USP7-MDM2 complex
Functions: protein stabilization
